Pathway figure: Strategies to overcome drug resistance using SHP2 inhibitors
Paper: Strategies to overcome drug resistance using SHP2 inhibitors. Meng Liu, et al. Acta Pharm Sin B. 2021 Dec;11(12):3908-3924. PMC8727779, F12

Caption: SHP2-mediated direct inhibition of the downstream PI3K-AKT signaling pathway to prevent T cell activation.
